A drug group

The drug group described above: Axelopran
KEGG drug group DG01857

## Members
- D10740  Axelopran (USAN/INN)
- D10690  Axelopran sulfate (USAN)
